Regulon: CTRG_03345 regulon
Organism: Candida tropicalis MYA 3404
Source: YEASTRACT+
Targets: 1085 genes: 54 with DNA binding evidence, 1044 with expression evidence, 13 with both
Sign: positive means that the factor raises the gene's expression
Systematic name: CTRG_03345
Product: transcription factor WOR1

RT-PCR - wt vs mutant promoter sequence (direct evidence; PMID 27711197). Strain MYA-3404. Condition: White cells. Genes negatively regulated (1):
CTRG_01780

RT-PCR - wt vs mutant promoter sequence (direct evidence; PMID 27711197). Strain MYA-3404. Condition: White cells. Genes positively regulated (1):
CTRG_03345

ChIP-seq (direct evidence; PMID 27711197). Strain MYA-3404. Condition: Opaque cells. Genes negatively regulated (1):
CTRG_05899

ChIP-seq (direct evidence; PMID 27711197). Strain MYA-3404. Condition: Opaque cells. Genes bound (52):
CTRG_03468, CTRG_02608, CTRG_03447, CTRG_03345, CTRG_03585, CTRG_03178, CTRG_00554, CTRG_00553, CTRG_03359, CTRG_03622, CTRG_02538, CTRG_03459, CTRG_04257, CTRG_03177, CTRG_03621, CTRG_05835, CTRG_03288, CTRG_05874, CTRG_03645, CTRG_03138, CTRG_03808, CTRG_03593, CTRG_05477, CTRG_04728, CTRG_03469,
CTRG_03293, CTRG_05483, CTRG_03448, CTRG_05478, CTRG_00834, CTRG_01222, CTRG_03404, CTRG_00868, CTRG_05751, CTRG_00648, CTRG_03598, CTRG_03450, CTRG_01923, CTRG_03144, CTRG_06242, CTRG_03179, CTRG_05202, CTRG_05873, CTRG_05201, CTRG_05821, CTRG_03349, CTRG_05926, CTRG_03360, CTRG_00388, CTRG_05944,
CTRG_04150, CTRG_04391

Microarray analysis - wt vs TF overexpression (indirect evidence; PMID 23555286). Strain MYA-3404. Condition: Biofilm growth (Lee's + glucose medium, 48h, 25.C). Genes negatively regulated (13):
CTRG_01443, CTRG_05790, CTRG_05980, CTRG_03909, CTRG_01693, CTRG_01028, CTRG_05850, CTRG_01444, CTRG_01989, CTRG_00813, CTRG_05467, CTRG_01029, CTRG_04837

Microarray analysis - wt vs TF overexpression (indirect evidence; PMID 23555286). Strain MYA-3404. Condition: Biofilm growth (Lee's + glucose medium, 48h, 25.C). Genes positively regulated (26):
CTRG_00672, CTRG_03270, CTRG_05581, CTRG_00940, CTRG_06212, CTRG_02945, CTRG_05860, CTRG_04615, CTRG_00711, CTRG_05827, CTRG_01660, CTRG_05630, CTRG_01777, CTRG_01331, CTRG_03527, CTRG_01329, CTRG_03787, CTRG_03827, CTRG_01831, CTRG_05962, CTRG_03292, CTRG_03597, CTRG_03121, CTRG_03133, CTRG_02193,
CTRG_03464

Microarray analysis - TF Over-expression vs WT (indirect evidence; PMID 23555286). Strain CAY1511. Condition: Cultures were inoculated in 3 ml of Spider medium then incubated at 25°C overnight. 2 ODs of cells were spun down and resuspended in 1 ml of Lee's + Glucose medium and transferred to the well of a 12-well polystyrene plate. Transcription factor gene overexpression. Genes negatively regulated (1):
CTRG_05917

Microarray analysis - TF Over-expression vs WT (indirect evidence; PMID 23555286). Strain CAY1511. Condition: Cultures were inoculated in 3 ml of Spider medium then incubated at 25°C overnight. 2 ODs of cells were spun down and resuspended in 1 ml of Lee's + Glucose medium and transferred to the well of a 12-well polystyrene plate. Transcription factor gene overexpression. Genes positively regulated (2):
CTRG_02113, CTRG_02753

Microarray WT (white cells) vs TF overexpression (indirect evidence; PMID 23555286). Strain MYA-3404. Condition: Spider medium (25.C). Genes negatively regulated (1):
CTRG_03859

RT-PCR - wt vs TF mutant (indirect evidence; PMID 29030879). Strain MYA-3404. Condition: Smooth-Lee's GlcNAc medium (pH 6.8),  25.C. Genes negatively regulated (7):
CTRG_01780, CTRG_04027, CTRG_00535, CTRG_06092, CTRG_04515, CTRG_00747, CTRG_03072

RT-PCR - wt vs TF mutant (indirect evidence; PMID 29030879). Strain MYA-3404. Condition: Hypha-Lee's GlcNAc medium (pH 6.8),  25.C. Genes negatively regulated (2):
CTRG_00535, CTRG_00747

RT-PCR - wt vs TF mutant (indirect evidence; PMID 29030879). Strain MYA-3404. Condition: Hypha-Lee's GlcNAc medium (pH 6.8),  25.C. Genes positively regulated (4):
CTRG_03134, CTRG_02263, CTRG_06092, CTRG_04352

RT-PCR - wt vs TF mutant (indirect evidence; PMID 29030879). Strain MYA-3404. Condition: Smooth-Lee's GlcNAc medium (pH 6.8),  25.C. Genes positively regulated (2):
CTRG_04350, CTRG_00608

Microarray analysis - wt vs TF overexpression (indirect evidence; PMID 23555286). Strain MYA-3404. Condition: Spider medium (25ºC). Genes positively regulated (185):
CTRG_05042, CTRG_04234, CTRG_02898, CTRG_02034, CTRG_00042, CTRG_01127, CTRG_02092, CTRG_01656, CTRG_01443, CTRG_01492, CTRG_00672, CTRG_01251, CTRG_01861, CTRG_05766, CTRG_02048, CTRG_02064, CTRG_00566, CTRG_04975, CTRG_00597, CTRG_00743, CTRG_01181, CTRG_04133, CTRG_01952, CTRG_01131, CTRG_01366,
CTRG_03345, CTRG_00606, CTRG_00015, CTRG_02161, CTRG_04841, CTRG_00578, CTRG_04478, CTRG_05378, CTRG_06094, CTRG_00356, CTRG_01175, CTRG_00402, CTRG_01002, CTRG_00413, CTRG_00056, CTRG_00156, CTRG_00508, CTRG_06206, CTRG_00345, CTRG_00655, CTRG_01913, CTRG_00432, CTRG_00434, CTRG_03134, CTRG_02521,
CTRG_03492, CTRG_04977, CTRG_00517, CTRG_00513, CTRG_00858, CTRG_00383, CTRG_01280, CTRG_01211, CTRG_00093, CTRG_01020, CTRG_04259, CTRG_01142, CTRG_00458, CTRG_00611, CTRG_01360, CTRG_01460, CTRG_00656, CTRG_01541, CTRG_00533, CTRG_01180, CTRG_01736, CTRG_00753, CTRG_01522, CTRG_00996, CTRG_01924,
CTRG_00286, CTRG_01774, CTRG_01908, CTRG_01149, CTRG_01189, CTRG_01918, CTRG_03621, CTRG_01255, CTRG_02721, CTRG_00457, CTRG_01824, CTRG_00635, CTRG_01279, CTRG_00874, CTRG_01497, CTRG_00142, CTRG_02528, CTRG_02108, CTRG_03057, CTRG_00211, CTRG_02120, CTRG_00583, CTRG_04483, CTRG_05762, CTRG_04964,
CTRG_01256, CTRG_01187, CTRG_04725, CTRG_01901, CTRG_01226, CTRG_00126, CTRG_01214, CTRG_00242, CTRG_04040, CTRG_02153, CTRG_00722, CTRG_01272, CTRG_00284, CTRG_00914, CTRG_00117, CTRG_04092, CTRG_02102, CTRG_01435, CTRG_00254, CTRG_01925, CTRG_04839, CTRG_03253, CTRG_05150, CTRG_02053, CTRG_01321,
CTRG_05115, CTRG_04744, CTRG_01154, CTRG_00182, CTRG_04584, CTRG_04334, CTRG_01603, CTRG_00461, CTRG_01119, CTRG_00601, CTRG_02532, CTRG_05752, CTRG_04755, CTRG_00394, CTRG_00741, CTRG_01949, CTRG_04421, CTRG_06185, CTRG_00213, CTRG_02259, CTRG_00537, CTRG_02152, CTRG_01216, CTRG_00694, CTRG_01228,
CTRG_01283, CTRG_03752, CTRG_02298, CTRG_00733, CTRG_05796, CTRG_02416, CTRG_03883, CTRG_00590, CTRG_01602, CTRG_01230, CTRG_00634, CTRG_00379, CTRG_01227, CTRG_01885, CTRG_00649, CTRG_06100, CTRG_00752, CTRG_04184, CTRG_00584, CTRG_03611, CTRG_01210, CTRG_02602, CTRG_03273, CTRG_01493, CTRG_06083,
CTRG_01539, CTRG_00464, CTRG_00090, CTRG_00038, CTRG_00280, CTRG_00368, CTRG_01904, CTRG_03602, CTRG_01125, CTRG_00868

Microarray analysis - wt vs TF overexpression (indirect evidence; PMID 23555286). Strain MYA-3404. Condition: Spider medium (25.C). Genes positively regulated (320):
CTRG_05042, CTRG_04234, CTRG_02898, CTRG_02034, CTRG_00042, CTRG_01127, CTRG_02092, CTRG_01656, CTRG_01443, CTRG_01492, CTRG_00672, CTRG_01251, CTRG_01861, CTRG_05766, CTRG_02048, CTRG_02064, CTRG_00566, CTRG_04975, CTRG_00597, CTRG_00743, CTRG_01181, CTRG_04133, CTRG_01952, CTRG_01131, CTRG_01366,
CTRG_03345, CTRG_00606, CTRG_00015, CTRG_02161, CTRG_04841, CTRG_00578, CTRG_04478, CTRG_05378, CTRG_06094, CTRG_00356, CTRG_01175, CTRG_00402, CTRG_01002, CTRG_00413, CTRG_00056, CTRG_00156, CTRG_00508, CTRG_06206, CTRG_00345, CTRG_00655, CTRG_01913, CTRG_00432, CTRG_00434, CTRG_03134, CTRG_02521,
CTRG_03492, CTRG_04977, CTRG_00517, CTRG_00513, CTRG_00858, CTRG_00383, CTRG_01280, CTRG_01211, CTRG_00093, CTRG_01020, CTRG_04259, CTRG_01142, CTRG_00458, CTRG_00611, CTRG_01360, CTRG_01460, CTRG_00656, CTRG_01541, CTRG_00533, CTRG_01180, CTRG_01736, CTRG_00753, CTRG_01522, CTRG_00996, CTRG_01924,
CTRG_00286, CTRG_01774, CTRG_01908, CTRG_01149, CTRG_01189, CTRG_01918, CTRG_03621, CTRG_01255, CTRG_02721, CTRG_00457, CTRG_01824, CTRG_00635, CTRG_01279, CTRG_00874, CTRG_01497, CTRG_00142, CTRG_02528, CTRG_02108, CTRG_03057, CTRG_00211, CTRG_02120, CTRG_00583, CTRG_04483, CTRG_05762, CTRG_04964,
CTRG_01256, CTRG_01187, CTRG_04725, CTRG_01901, CTRG_01226, CTRG_00126, CTRG_01214, CTRG_00242, CTRG_04040, CTRG_02153, CTRG_00722, CTRG_01272, CTRG_00284, CTRG_00914, CTRG_00117, CTRG_04092, CTRG_02102, CTRG_01435, CTRG_00254, CTRG_01925, CTRG_04839, CTRG_03253, CTRG_05150, CTRG_02053, CTRG_01321,
CTRG_05115, CTRG_04744, CTRG_01154, CTRG_00182, CTRG_04584, CTRG_04334, CTRG_01603, CTRG_00461, CTRG_01119, CTRG_00601, CTRG_02532, CTRG_05752, CTRG_04755, CTRG_00394, CTRG_00741, CTRG_01949, CTRG_04421, CTRG_06185, CTRG_00213, CTRG_02259, CTRG_00537, CTRG_02152, CTRG_01216, CTRG_00694, CTRG_01228,
CTRG_01283, CTRG_03752, CTRG_02298, CTRG_00733, CTRG_05796, CTRG_02416, CTRG_03883, CTRG_00590, CTRG_01602, CTRG_01230, CTRG_00634, CTRG_00379, CTRG_01227, CTRG_01885, CTRG_00649, CTRG_06100, CTRG_00752, CTRG_04184, CTRG_00584, CTRG_03611, CTRG_01210, CTRG_02602, CTRG_03273, CTRG_01493, CTRG_06083,
CTRG_01539, CTRG_00464, CTRG_00090, CTRG_00038, CTRG_00280, CTRG_00368, CTRG_01904, CTRG_03602, CTRG_01125, CTRG_00868, CTRG_01828, CTRG_01474, CTRG_00515, CTRG_00094, CTRG_00723, CTRG_06058, CTRG_04840, CTRG_05990, CTRG_00915, CTRG_01176, CTRG_00021, CTRG_00749, CTRG_00736, CTRG_04926, CTRG_03859,
CTRG_01921, CTRG_00285, CTRG_00467, CTRG_00111, CTRG_00593, CTRG_00258, CTRG_00216, CTRG_04235, CTRG_01246, CTRG_04601, CTRG_05131, CTRG_00409, CTRG_01550, CTRG_00468, CTRG_05015, CTRG_00029, CTRG_03886, CTRG_00506, CTRG_01878, CTRG_02926, CTRG_02036, CTRG_04901, CTRG_01323, CTRG_00303, CTRG_00231,
CTRG_00217, CTRG_02277, CTRG_03307, CTRG_02002, CTRG_01926, CTRG_01526, CTRG_03751, CTRG_05331, CTRG_03098, CTRG_01923, CTRG_01196, CTRG_02420, CTRG_00422, CTRG_00164, CTRG_02186, CTRG_03430, CTRG_00268, CTRG_03352, CTRG_02661, CTRG_03922, CTRG_03323, CTRG_04904, CTRG_04167, CTRG_00267, CTRG_01291,
CTRG_02768, CTRG_01991, CTRG_05110, CTRG_00158, CTRG_05583, CTRG_01212, CTRG_06229, CTRG_05441, CTRG_00488, CTRG_05034, CTRG_02869, CTRG_01852, CTRG_01955, CTRG_03688, CTRG_04919, CTRG_02904, CTRG_00289, CTRG_00238, CTRG_02101, CTRG_00248, CTRG_00424, CTRG_00017, CTRG_00691, CTRG_04116, CTRG_01692,
CTRG_00300, CTRG_03013, CTRG_00463, CTRG_01123, CTRG_01630, CTRG_00336, CTRG_05026, CTRG_01170, CTRG_02184, CTRG_00731, CTRG_01231, CTRG_05063, CTRG_03296, CTRG_05372, CTRG_01107, CTRG_01911, CTRG_00073, CTRG_04658, CTRG_00290, CTRG_03601, CTRG_00728, CTRG_00074, CTRG_00577, CTRG_06224, CTRG_04745,
CTRG_02690, CTRG_05164, CTRG_03969, CTRG_02106, CTRG_03557, CTRG_00062, CTRG_05065, CTRG_01829, CTRG_04122, CTRG_01358, CTRG_00863, CTRG_05368, CTRG_00557, CTRG_00740, CTRG_05944, CTRG_02545, CTRG_00200, CTRG_01048, CTRG_04391, CTRG_00689

Microarray analysis - WT vs TF Deletion (indirect evidence; PMID 23555286). Strain CAY1511. Condition: Grown overnight in liquid Spider media, diluted to 0.2 OD600, and grown to 1.0 - 1.2 at 25 °C. Transcription factor gene deletion. Genes negatively regulated (264):
CTRG_05369, CTRG_01017, CTRG_00396, CTRG_03380, CTRG_03240, CTRG_00053, CTRG_00923, CTRG_03127, CTRG_04600, CTRG_02188, CTRG_00322, CTRG_03056, CTRG_03362, CTRG_02407, CTRG_03485, CTRG_05505, CTRG_03447, CTRG_05067, CTRG_03841, CTRG_04436, CTRG_05815, CTRG_05921, CTRG_00381, CTRG_03937, CTRG_05112,
CTRG_04858, CTRG_01877, CTRG_00378, CTRG_01783, CTRG_05878, CTRG_00390, CTRG_00671, CTRG_05446, CTRG_01347, CTRG_02852, CTRG_00020, CTRG_02702, CTRG_01796, CTRG_04545, CTRG_00372, CTRG_06128, CTRG_04124, CTRG_04100, CTRG_06234, CTRG_01026, CTRG_01970, CTRG_02481, CTRG_06189, CTRG_02941, CTRG_02244,
CTRG_05243, CTRG_02172, CTRG_03475, CTRG_05262, CTRG_00686, CTRG_06013, CTRG_04090, CTRG_00086, CTRG_04231, CTRG_02844, CTRG_05376, CTRG_02338, CTRG_00407, CTRG_01166, CTRG_00006, CTRG_05293, CTRG_06170, CTRG_01302, CTRG_01288, CTRG_05358, CTRG_04928, CTRG_03505, CTRG_02205, CTRG_05561, CTRG_01095,
CTRG_05438, CTRG_03343, CTRG_03305, CTRG_02934, CTRG_02180, CTRG_04047, CTRG_00516, CTRG_02250, CTRG_04404, CTRG_01305, CTRG_04883, CTRG_03777, CTRG_04461, CTRG_02875, CTRG_04020, CTRG_00046, CTRG_00036, CTRG_02047, CTRG_01381, CTRG_04398, CTRG_04154, CTRG_01168, CTRG_03661, CTRG_01928, CTRG_03745,
CTRG_06093, CTRG_01688, CTRG_00084, CTRG_03767, CTRG_05261, CTRG_01594, CTRG_00909, CTRG_04292, CTRG_00948, CTRG_02426, CTRG_05995, CTRG_03690, CTRG_04757, CTRG_00066, CTRG_01337, CTRG_01916, CTRG_00325, CTRG_01727, CTRG_05363, CTRG_03839, CTRG_03844, CTRG_05485, CTRG_00165, CTRG_00780, CTRG_03008,
CTRG_06134, CTRG_05181, CTRG_04651, CTRG_06027, CTRG_01898, CTRG_03091, CTRG_05625, CTRG_03231, CTRG_00104, CTRG_04465, CTRG_02660, CTRG_00495, CTRG_00168, CTRG_00945, CTRG_01327, CTRG_03691, CTRG_05416, CTRG_01171, CTRG_05542, CTRG_04290, CTRG_03582, CTRG_03059, CTRG_05503, CTRG_05710, CTRG_05031,
CTRG_03429, CTRG_00376, CTRG_02084, CTRG_00608, CTRG_02788, CTRG_01446, CTRG_02508, CTRG_03522, CTRG_04131, CTRG_02890, CTRG_03895, CTRG_04890, CTRG_05153, CTRG_02726, CTRG_05764, CTRG_02295, CTRG_04359, CTRG_00183, CTRG_04574, CTRG_03668, CTRG_02216, CTRG_04504, CTRG_03910, CTRG_04729, CTRG_01617,
CTRG_02883, CTRG_01334, CTRG_00987, CTRG_00921, CTRG_04443, CTRG_01651, CTRG_05979, CTRG_00016, CTRG_02485, CTRG_03355, CTRG_00520, CTRG_04104, CTRG_01208, CTRG_04177, CTRG_04369, CTRG_00265, CTRG_04473, CTRG_02225, CTRG_00472, CTRG_03221, CTRG_04981, CTRG_03189, CTRG_01267, CTRG_04374, CTRG_00673,
CTRG_05403, CTRG_04226, CTRG_04800, CTRG_05742, CTRG_01229, CTRG_05024, CTRG_00527, CTRG_05350, CTRG_02117, CTRG_05247, CTRG_01348, CTRG_06243, CTRG_02414, CTRG_00225, CTRG_04151, CTRG_00439, CTRG_01794, CTRG_00970, CTRG_00487, CTRG_03165, CTRG_04013, CTRG_04006, CTRG_06181, CTRG_00159, CTRG_00512,
CTRG_00595, CTRG_01019, CTRG_04492, CTRG_04225, CTRG_05338, CTRG_05123, CTRG_05856, CTRG_03425, CTRG_03845, CTRG_00500, CTRG_01532, CTRG_02841, CTRG_06227, CTRG_05163, CTRG_05177, CTRG_01281, CTRG_05690, CTRG_01052, CTRG_01590, CTRG_06054, CTRG_04144, CTRG_02754, CTRG_05992, CTRG_04255, CTRG_02247,
CTRG_01156, CTRG_05080, CTRG_04961, CTRG_05256, CTRG_00128, CTRG_03312, CTRG_01569, CTRG_00540, CTRG_01145, CTRG_00406, CTRG_05147, CTRG_03650, CTRG_05468, CTRG_00167

Microarray analysis - TF Over-expression vs WT (indirect evidence; PMID 23555286). Strain CAY3378. Condition: Cultures were inoculated in 3 ml of Spider medium then incubated at 25°C overnight. 2 ODs of cells were spun down and resuspended in 1 ml of Lee's + Glucose medium and transferred to the well of a 12-well polystyrene plate. Transcription factor gene overexpression. Genes positively regulated (53):
CTRG_01780, CTRG_04041, CTRG_02432, CTRG_00112, CTRG_03885, CTRG_05124, CTRG_01218, CTRG_00166, CTRG_05737, CTRG_04909, CTRG_00147, CTRG_00974, CTRG_03058, CTRG_01010, CTRG_02897, CTRG_04659, CTRG_03019, CTRG_01503, CTRG_01742, CTRG_04884, CTRG_04607, CTRG_05540, CTRG_01875, CTRG_05539, CTRG_01766,
CTRG_02794, CTRG_04747, CTRG_00298, CTRG_02878, CTRG_05209, CTRG_05028, CTRG_05012, CTRG_03426, CTRG_00732, CTRG_03569, CTRG_03517, CTRG_01826, CTRG_05849, CTRG_05379, CTRG_05754, CTRG_05163, CTRG_00386, CTRG_00623, CTRG_00212, CTRG_04756, CTRG_02614, CTRG_00297, CTRG_01408, CTRG_02484, CTRG_02209,
CTRG_02302, CTRG_06080, CTRG_02612

Microarray analysis - WT vs TF Deletion (indirect evidence; PMID 23555286). Strain CAY1511. Condition: Grown overnight in liquid Spider media, diluted to 0.2 OD600, and grown to 1.0 - 1.2 at 25 °C. Transcription factor gene deletion. Genes positively regulated (166):
CTRG_00660, CTRG_03763, CTRG_02003, CTRG_03591, CTRG_00856, CTRG_00312, CTRG_02310, CTRG_06050, CTRG_01869, CTRG_06205, CTRG_00658, CTRG_02662, CTRG_04865, CTRG_04053, CTRG_05828, CTRG_04702, CTRG_02900, CTRG_02419, CTRG_00628, CTRG_05304, CTRG_04999, CTRG_06121, CTRG_01936, CTRG_00554, CTRG_01976,
CTRG_00255, CTRG_00491, CTRG_01664, CTRG_02830, CTRG_01888, CTRG_00931, CTRG_00131, CTRG_00959, CTRG_00478, CTRG_00968, CTRG_00484, CTRG_02550, CTRG_05172, CTRG_01816, CTRG_06139, CTRG_06226, CTRG_01679, CTRG_01294, CTRG_00339, CTRG_05986, CTRG_03297, CTRG_00604, CTRG_02204, CTRG_04909, CTRG_04166,
CTRG_05622, CTRG_01001, CTRG_04693, CTRG_05236, CTRG_04946, CTRG_02527, CTRG_01124, CTRG_01060, CTRG_04065, CTRG_01584, CTRG_03389, CTRG_01854, CTRG_05477, CTRG_00882, CTRG_02376, CTRG_06033, CTRG_00775, CTRG_01811, CTRG_01049, CTRG_01068, CTRG_00334, CTRG_01961, CTRG_02066, CTRG_03235, CTRG_00569,
CTRG_01301, CTRG_03046, CTRG_05079, CTRG_05048, CTRG_00804, CTRG_00091, CTRG_04602, CTRG_00253, CTRG_04613, CTRG_05346, CTRG_00956, CTRG_00888, CTRG_06101, CTRG_01270, CTRG_00096, CTRG_00638, CTRG_01903, CTRG_01469, CTRG_00558, CTRG_06023, CTRG_06079, CTRG_05862, CTRG_02613, CTRG_01703, CTRG_05127,
CTRG_00811, CTRG_03501, CTRG_02701, CTRG_03967, CTRG_02443, CTRG_00077, CTRG_00824, CTRG_00471, CTRG_01962, CTRG_02555, CTRG_06232, CTRG_02802, CTRG_00788, CTRG_04108, CTRG_02714, CTRG_01827, CTRG_01224, CTRG_02590, CTRG_04227, CTRG_02812, CTRG_00070, CTRG_04816, CTRG_00330, CTRG_05697, CTRG_03476,
CTRG_00023, CTRG_03207, CTRG_01330, CTRG_05232, CTRG_04915, CTRG_04731, CTRG_03398, CTRG_06222, CTRG_01290, CTRG_05845, CTRG_01207, CTRG_06158, CTRG_02713, CTRG_02578, CTRG_01225, CTRG_04489, CTRG_05365, CTRG_00292, CTRG_05939, CTRG_00725, CTRG_00623, CTRG_01356, CTRG_02955, CTRG_04261, CTRG_01984,
CTRG_03785, CTRG_01964, CTRG_01204, CTRG_02666, CTRG_03838, CTRG_04141, CTRG_02959, CTRG_04769, CTRG_03029, CTRG_06065, CTRG_00296, CTRG_03320, CTRG_02687, CTRG_05640, CTRG_04875, CTRG_02040

Microarray analysis - wt vs TF overexpression (indirect evidence; PMID 23555286). Strain MYA-3404. Condition: Spider medium (25ºC). Genes negatively regulated (100):
CTRG_00993, CTRG_00953, CTRG_05890, CTRG_00350, CTRG_03514, CTRG_04617, CTRG_05306, CTRG_00299, CTRG_04798, CTRG_03070, CTRG_01164, CTRG_03270, CTRG_01206, CTRG_00908, CTRG_05482, CTRG_05388, CTRG_03419, CTRG_00841, CTRG_05581, CTRG_00939, CTRG_03553, CTRG_01071, CTRG_02122, CTRG_01021, CTRG_01775,
CTRG_03837, CTRG_06203, CTRG_02834, CTRG_02561, CTRG_05981, CTRG_02972, CTRG_05834, CTRG_04941, CTRG_04471, CTRG_04257, CTRG_02659, CTRG_02529, CTRG_04927, CTRG_02237, CTRG_05928, CTRG_00680, CTRG_02846, CTRG_00477, CTRG_04031, CTRG_05708, CTRG_02651, CTRG_04294, CTRG_02374, CTRG_04354, CTRG_02178,
CTRG_06032, CTRG_05664, CTRG_04615, CTRG_03683, CTRG_00711, CTRG_02836, CTRG_03123, CTRG_01025, CTRG_05908, CTRG_02398, CTRG_00401, CTRG_01113, CTRG_02734, CTRG_00881, CTRG_00924, CTRG_05791, CTRG_01070, CTRG_06030, CTRG_05827, CTRG_03418, CTRG_04587, CTRG_03548, CTRG_01024, CTRG_05830, CTRG_03338,
CTRG_05630, CTRG_00986, CTRG_03729, CTRG_03950, CTRG_05629, CTRG_01041, CTRG_04376, CTRG_03527, CTRG_03791, CTRG_01788, CTRG_00860, CTRG_01028, CTRG_04130, CTRG_03797, CTRG_06249, CTRG_03403, CTRG_05855, CTRG_03787, CTRG_04304, CTRG_05631, CTRG_03299, CTRG_00662, CTRG_03676, CTRG_06250, CTRG_02711

Microarray analysis - wt vs TF overexpression (indirect evidence; PMID 23555286). Strain MYA-3404. Condition: Spider medium (25.C). Genes negatively regulated (143):
CTRG_00993, CTRG_00953, CTRG_05890, CTRG_00350, CTRG_03514, CTRG_04617, CTRG_05306, CTRG_00299, CTRG_04798, CTRG_03070, CTRG_01164, CTRG_03270, CTRG_01206, CTRG_00908, CTRG_05482, CTRG_05388, CTRG_03419, CTRG_00841, CTRG_05581, CTRG_00939, CTRG_03553, CTRG_01071, CTRG_02122, CTRG_01021, CTRG_01775,
CTRG_03837, CTRG_06203, CTRG_02834, CTRG_02561, CTRG_05981, CTRG_02972, CTRG_05834, CTRG_04941, CTRG_04471, CTRG_04257, CTRG_02659, CTRG_02529, CTRG_04927, CTRG_02237, CTRG_05928, CTRG_00680, CTRG_02846, CTRG_00477, CTRG_04031, CTRG_05708, CTRG_02651, CTRG_04294, CTRG_02374, CTRG_04354, CTRG_02178,
CTRG_06032, CTRG_05664, CTRG_04615, CTRG_03683, CTRG_00711, CTRG_02836, CTRG_03123, CTRG_01025, CTRG_05908, CTRG_02398, CTRG_00401, CTRG_01113, CTRG_02734, CTRG_00881, CTRG_00924, CTRG_05791, CTRG_01070, CTRG_06030, CTRG_05827, CTRG_03418, CTRG_04587, CTRG_03548, CTRG_01024, CTRG_05830, CTRG_03338,
CTRG_05630, CTRG_00986, CTRG_03729, CTRG_03950, CTRG_05629, CTRG_01041, CTRG_04376, CTRG_03527, CTRG_03791, CTRG_01788, CTRG_00860, CTRG_01028, CTRG_04130, CTRG_03797, CTRG_06249, CTRG_03403, CTRG_05855, CTRG_03787, CTRG_04304, CTRG_05631, CTRG_03299, CTRG_00662, CTRG_03676, CTRG_06250, CTRG_02711,
CTRG_03420, CTRG_05877, CTRG_06253, CTRG_03827, CTRG_05887, CTRG_03215, CTRG_02480, CTRG_02464, CTRG_06039, CTRG_01076, CTRG_00989, CTRG_03840, CTRG_00351, CTRG_00828, CTRG_01980, CTRG_03121, CTRG_03401, CTRG_02917, CTRG_01968, CTRG_04135, CTRG_05760, CTRG_04803, CTRG_00919, CTRG_02283, CTRG_00842,
CTRG_04939, CTRG_03454, CTRG_00997, CTRG_04464, CTRG_04293, CTRG_02193, CTRG_05926, CTRG_03257, CTRG_04802, CTRG_00962, CTRG_00521, CTRG_00822, CTRG_04905, CTRG_01029, CTRG_00233, CTRG_05511, CTRG_05165, CTRG_03452

Microarray analysis - TF Over-expression vs WT (indirect evidence; PMID 23555286). Strain CAY3378. Condition: Cultures were inoculated in 3 ml of Spider medium then incubated at 25°C overnight. 2 ODs of cells were spun down and resuspended in 1 ml of Lee's + Glucose medium and transferred to the well of a 12-well polystyrene plate. Transcription factor gene overexpression. Genes negatively regulated (69):
CTRG_04564, CTRG_02833, CTRG_04011, CTRG_04180, CTRG_02217, CTRG_02679, CTRG_05931, CTRG_03730, CTRG_01702, CTRG_01881, CTRG_02550, CTRG_02212, CTRG_01202, CTRG_02544, CTRG_04188, CTRG_05874, CTRG_01139, CTRG_03975, CTRG_05869, CTRG_03271, CTRG_02151, CTRG_05300, CTRG_00301, CTRG_02658, CTRG_04181,
CTRG_03508, CTRG_02710, CTRG_01703, CTRG_04262, CTRG_06084, CTRG_04111, CTRG_03473, CTRG_01158, CTRG_04467, CTRG_00102, CTRG_02826, CTRG_01862, CTRG_02590, CTRG_03353, CTRG_05765, CTRG_04338, CTRG_02867, CTRG_03781, CTRG_01592, CTRG_01417, CTRG_04893, CTRG_06057, CTRG_03344, CTRG_00184, CTRG_02968,
CTRG_04264, CTRG_06052, CTRG_05947, CTRG_02030, CTRG_05451, CTRG_03251, CTRG_04261, CTRG_03166, CTRG_03197, CTRG_06248, CTRG_01966, CTRG_04842, CTRG_02773, CTRG_04158, CTRG_04072, CTRG_05667, CTRG_02502, CTRG_05328, CTRG_05892
